Glycine N-acyltransferase
Organism: Homo sapiens
Source: UniProt family, family

Members (5):
- GLYAT, GLYATL1, GLYATL1B, GLYATL2, GLYATL3